OptFlux repository model SpoMBEL1693: genome-scale metabolic model of Schizosaccharomyces pombe

The model has 1693 reactions, 1712 metabolites and 0 genes. Metabolites by compartment: cytosol 646, mitochondrion 304, nucleus 296, extracellular space 165, endoplasmic reticulum 126, Golgi apparatus 69, peroxisome 55, vacuole 40, cell 11.
The model file names no subsystems; reactions are grouped by the subsystem or pathway that their identifiers have in BiGG, VMH, KEGG or MetaCyc, so a group may be only a fragment of its pathway.

Subsystems (reactions, genes):
- Reactions with no subsystem: 1191, 0
- Transport: 433, 0
- Exchange and demand reactions: 69, 0

Biomass reaction RXNBiomass: 0.44 Protein [cell] + 0.07 RNA [cell] + 0.036 DNA [cell] + 0.07 PHOSPHOLIPID [cell] + 0.28 CARBOHYDRATE [cell] + 0.01 COF [cell] + 17.37 ATP [cytosol] => Biomass [cell] + 17.37 ADP [cytosol] + 17.37 Phosphate [cytosol]